Galectin-3 Involvement in Cognitive Processes for New Therapeutic Considerations
Galectin-3 Involvement in Cognitive Processes for New Therapeutic Considerations. Nataša R. Mijailović, et al. Front Cell Neurosci. 2022;16:923811. PMC9296991, F1

(A) The effects of Gal-3 in hippocampal tissue related to cognitive functioning. (A) Represents the summary of the main neurodetrimental and neuroprotective effects of Gal-3 in hippocampal tissue which potentially impact cognitive functioning. (B) The impact of Gal-3 on microglia functions in a neuroinflammatory context. (1) Secreted Gal-3 directly binds to TLR4 on the microglia surface and exacerbates inflammatory response by enhancing the production and secretion of proinflammatory cytokines and reactive nitrogen species. (2) Acting as a ligand for TREM2, Gal-3 activates TREM2/DAP12 signaling pathway and may further regulate processes of phagocytosis, inflammation, and proliferation. (3) IL-4 can interact with its tyrosine kinase receptor IL4-R on the microglia surface and increase intracellular production of Gal-3 that further activates transcriptional factor PPAR-γ. (4) The lattice formation of Gal-3 induces microglia activation through interaction with the interleukin-4 receptor (IL4R) and activates anti-inflammatory signaling. (5) By crosslinking insulin-like growth factor 1 receptor (IGFR-1), secreted Gal-3 prevents early endocytosis and over-activates the JAK/STAT signaling pathway and the transcription of genes needed for cell proliferation. TLR4, Toll-like receptor4; TREM2, triggering receptor expressed on myeloid cells-2; DAP12, DNAX-activating protein of 12 kDa; PPAR-γ, peroxisome proliferator-activated receptor gamma; IL-4, Interleukin 4; IL-4R, Interleukin-4 receptor; JAK/STAT, Janus kinase/Signal transducer and activator of transcription; iNOS, inducible nitric oxide synthase; NOS2, nitric oxide synthase-2; ROS, reactive oxygen species; IGF, insulin-like growth factor; IGF-R, insulin-like growth factor receptor; NF- κB, nuclear factor kappa-B; SOCS3, suppressors of cytokines signaling 3; TNF-α, tumor necrosis factor alpha; IL, interleukin.

Possible Homo sapiens genes, matched automatically to the figure's text: TLR4, NOS2, SOCS3, IL4R
Possible Mus musculus genes, matched automatically to the figure's text: Tlr4, Nos2, Socs3
